CYP2R1, cytochrome P450, family 2, subfamily R, polypeptide 1 (Macaca mulatta)

Lipid-related gene in the LIPID MAPS Proteome Database (LMP013982). Gene ID 698834. UniProt F6RJZ8.

Alternate names: vitamin D 25-hydroxylase;
Map Location: chromosome:14
Similarity: Belongs to the cytochrome P450 family.
KEGG pathways: Cholecalciferol biosynthesis; Metabolic pathways; Steroid biosynthesis
GO function: heme binding (IEA); iron ion binding (IEA); monooxygenase activity (IEA); oxidoreductase activity, acting on paired donors, with incorporation or reduction of molecular oxygen (IEA); vitamin D3 25-hydroxylase activity (IEA)
Domains: Cytochrome P450; Cytochrome P450, E-class, group I; Cytochrome P450, conserved site